MNXR204167: reaction in the MetaNetX namespace

Reaction: acyl carrier protein (MNXM1563620) + 1,2-di-(9Z-hexadecenoyl)-sn-glycero-3-phosphate (MNXM66504) = cis-hexadec-9-enoyl-[acyl-carrier protein] (n-C16:1) (MNXM1564011) + 1-(9Z-hexadecenoyl)-sn-glycero-3-phosphate (MNXM66496)
Not balanced or not checked.

The same reaction in each source database:
- VMH AGPAT161: cis-hexadec-9-enoyl-[acyl-carrier protein] (n-C16:1) + 1-hexadec-9-enoyl-sn-glycerol 3-phosphate => acyl carrier protein + 1,2-dihexadec-9-enoyl-sn-glycerol 3-phosphate
